MNXR97719: Alpha-1,3-glucosyltransferase (g2m8mpdol)

Reaction: Dolichyl beta-D-glucosyl phosphate (MNXM1375) + alpha-D-glucosyl-(alpha-D-mannosyl)8-beta-D-mannosyldiacetylchitobiosyldiphosphodolichol (MNXM41179) = (alpha-D-glucosyl)2-(alpha-D-mannosyl)8-beta-D-mannosyldiacetylchitobiosyldiphosphodolichol (MNXM31415) + Dolichol phosphate (MNXM51499)
Not balanced or not checked.
Compounds:
- Dolichyl beta-D-glucosyl phosphate (MNXM1375; biggM:dolglcp)
- alpha-D-glucosyl-(alpha-D-mannosyl)8-beta-D-mannosyldiacetylchitobiosyldiphosphodolichol (MNXM41179; chebi:10248)
- (alpha-D-glucosyl)2-(alpha-D-mannosyl)8-beta-D-mannosyldiacetylchitobiosyldiphosphodolichol (MNXM31415; chebi:458)
- Dolichol phosphate (MNXM51499; hmdb:HMDB0006353), C15H29O4P, charge 0, SMILES CC(C)=CCC/C(C)=C/CCC(C)CCOP(=O)(O)O

The same reaction in each source database:
- BiGG DOLPGT2_c (Alpha-1,3-glucosyltransferase (g2m8mpdol)): H+ + Dolichol phosphate C15H27O4P + (alpha-D-Glucosyl)2-(alpha-D-mannosyl)8-beta-D-mannosyl-diacetylchitobiosyldiphosphodolichol = Dolichyl beta-D-glucosyl phosphate + Alpha-D-Glucosyl-(alpha-D-mannosyl)8-beta-D-mannosyl-diacetylchitobiosyldiphosphodolichol
- BiGG DOLPGT2er (Dolichyl-phosphate-glucose-glycolipid alpha-glucosyltransferase (CHO)): Dolichol phosphate C15H27O4P + H+ + (alpha-D-Glucosyl)2-(alpha-D-mannosyl)8-beta-D-mannosyl-diacetylchitobiosyldiphosphodolichol = Dolichyl beta-D-glucosyl phosphate + Alpha-D-Glucosyl-(alpha-D-mannosyl)8-beta-D-mannosyl-diacetylchitobiosyldiphosphodolichol
